Pathway figure: Reversed upper glycolysis and rapid activation of oxidative PPP supports oxidative burst in neutrophils
Paper: Switching to the cyclic pentose phosphate pathway powers the oxidative burst in activated neutrophils. Emily C. Britt, et al. Nat Metab. 2022;4(3):389-403. PMC8964420, F7

Caption: The model presents three different metabolic modes—glycolysis, full non-cyclic oxidative PPP and full pentose cycle—on a spectrum of NADPH yield. Quantitatively coupled to the activation of oxidative burst, neutrophils shift from a glycolysis-dominant metabolic mode with minor oxPPP to near-complete pentose cycle, to support NADPH demand and downstream function including pathogen clearance.
